Computational modeling of cardiovascular response to orthostatic stress (CellML model, repository aram148/annotations)

Publication: PMID 11842064

This CellML model runs in both COR and PCEnv to reproduce the published results. The units have been checked and they balance. This is a lumped parameter model for cardiac activation based on the work of Heldt et al. 2002. This CellMl model represents the whole heart (all four chambers) connected to a lumped parameter model of the circulatory system including systemic circulation, a coronary circulation, and a pulmonary circulation. The model and results are exactly the same as the JSim model of the same name.
ABSTRACT: The objective of this study is to develop a model of the cardiovascular system capable of simulating the short-term (less than or equal to 5 min) transient and steady-state hemodynamic responses to head-up tilt and lower body negative pressure. The model consists of a closed-loop lumped-parameter representation of the circulation connected to set-point models of the arterial and cardiopulmonary baroreflexes. Model parameters are largely based on literature values. Model verification was performed by comparing the simulation output under baseline conditions and at different levels of orthostatic stress to sets of population-averaged hemodynamic data reported in the literature. On the basis of experimental evidence, we adjusted some model parameters to simulate experimental data. Orthostatic stress simulations are not statistically different from experimental data (two-sided test of significance with Bonferroni adjustment for multiple comparisons). Transient response characteristics of heart rate to tilt also compare well with reported data. A case study is presented on how the model is intended to be used in the future to investigate the effects of post-spaceflight orthostatic intolerance.
The original paper reference is cited below:
Computational modeling of cardiovascular response to orthostatic stress, T. Heldt, E.B. Shim, R.D. Kamm, and R.G. Mark, 2002, Journal of Applied Physiology , 92, 1239-1254. PubMed ID: 11842064

Component lpc
  values: Vlvrs = 23 mL, Kc = 497.785 mmHg, Lpad = 0.000193224 inductance, Rtaop = 0.2 resistance, Vcorlv = 8.21396 mL, Csap = 1.48434 capacitance, Rtaod = 0.3 resistance, Kv = 21.83 mmHg, Vpa = 58.926 mL, Kr = 0.01 resistance, Vpc = 107.57 mL, Vpv = 293.04 mL, Caod = 1.45447 capacitance, Ccorcap = 1.8 capacitance, TsaK = 0.2 s, Vlvrd = 72 mL, Vpcd_o = 785 mL, Caop = 0.344573 capacitance, Rcorla = 5.07334 resistance, Emaxlv = 5.6 elastance, Eminra = 0.0992432 elastance, COutput = 108.569 flow, Rpad = 0.03 resistance, Vrvrs = 53 mL, Emaxla = 0.144619 elastance, Vra = 78.2537 mL, COtau = 15 s, Px1 = 1 mmHg, Px2 = 2 mmHg, Vrvrd = 103 mL, Rpap = 0.0001 resistance, Vrv = 167.481 mL, Vsa = 519.792 mL, Vsc = 256.856 mL, MAP = 90.6179 mmHg, Lpa = 0.000180191 inductance, Ccorla = 0.09129 capacitance, Rtpad = 0.05 resistance, Vsv = 2961.65 mL, Vsa_o = 485.762 mL, Kp1 = 0.03 mmHg, Kp2 = 0.05 mmHgmlm2, HR = 77 ratepm, Rla = 0.001 resistance, Vx75 = 75 mL, Vrars = 8 mL, Eminrv = 0.104164 elastance, Paopc = 87.9397 mmHg, Vrard = 10 mL, Cpa = 3.13214 capacitance, TsvK = 0.35 s, Cpc = 7.7147 capacitance, Vmax_vc = 350.531 mL, Vx1 = 1 mL, Vvc = 232.466 mL, Rcorcap = 4.22779 resistance, K1 = 0.0968305, Cpv = 27.8703 capacitance, K2 = 0.4 mmHg, Rpuv = 0.0001 resistance, Pplc = -5.6 mmHg, Vcorla = 4.9928 mL, Rcorea = 2.64237 resistance, K_pcd = 1 mmHg, Vx8 = 8 mL, Ccorlv = 0.68372 capacitance, PRint = 0.12 s, Rcorev = 0.493248 resistance, KR = 0.01 resistance, D2 = -5 mmHg, Vcorea = 4.41135 mL, Emaxrv = 0.67 elastance, Rcorsa = 5.07334 resistance, Vsap = 129.644 mL, Rpa = 0.0565149 resistance, Vmax_sv = 3379.55 mL, Vmin_vc = 50.0107 mL, Rpc = 0.0309027 resistance, Emaxra = 0.109168 elastance, F_vaso = 0.5, Csc = 7.98224 capacitance, Rps = 4.2958 resistance, Rpv = 0.0001 resistance, Vcorev = 8.76758 mL, Rcorsv = 0.493248 resistance, Vaop = 31.1705 mL, Do = 50 mL, Vaod = 138.448 mL, Faod = 23.5957 flow, Rra = 0.001 resistance, Ccorao = 0.13 capacitance, Faop = 0.698577 flowLm, perifl = 15 mL, Rav = 0.0001 resistance, Rsc = 0.154505 resistance, Vlard = 10 mL, Vo = 129.649 mL, Rcorao = 2.64237 resistance, Rtpap = 0.05 resistance, Laod = 0.00035 inductance, Vlars = 8 mL, Laop = 0.00035 inductance, Rsv = 0.13813 resistance, Vmyo = 238 mL, Vla = 85.9126 mL, Eminla = 0.131472 elastance, Vsa_max = 577.711 mL, Rcrb = 6.82845 resistance, Vcorcap = 8.55228 mL, Vlv = 125.361 mL, Vcorao = 2.76087 mL, Ccorsa = 0.15602 capacitance, Rsao = 0.550806 resistance, Rsap = 0.025 resistance, Ccorsv = 0.58155 capacitance, Raod = 0.025 resistance, Raop = 0.0001 resistance, Vcorsa = 4.22047 mL, phi_pcd = 40 mL, Ctpad = 2.68937 capacitance, Ccorev = 0.832299 capacitance, Vpap = 33.1398 mL, Rcorlv = 0.493248 resistance, Ctpap = 1.53659 capacitance, Vpad = 60.112 mL, Fpad = 57.1876 flow, Pbs = 0 mmHg, Eminlv = 0.186875 elastance, Fpap = 1.2282 flowLm, Ro = 0.025 resistance, tau_p = 0.1 perml, Ccorea = 0.05507 capacitance, Vcorsv = 7.8362 mL
  hrf = 60 / HR
  beattime = t - floor(t / hrf) * hrf
  Tsv = TsvK * sqrt(1 * 1 / HR) * 7.74597
  Tsa = TsaK * sqrt(1 / HR) * 7.74597
  trelv = beattime - PRint
  trela = beattime
  yla = {(1 - cos(pi * trela / Tsa)) / 2 if trela >= 0 and trela <= Tsa; (1 + cos(2 * pi * (trela - Tsa) / Tsa)) / 2 if trela < 1.5 * Tsa and trela >= Tsa; otherwise 0}
  yra = yla
  ylv = {(1 - cos(pi * trelv / Tsv)) / 2 if trelv >= 0 and trelv <= Tsv; (1 + cos(2 * pi * (trelv - Tsv) / Tsv)) / 2 if trelv < 1.5 * Tsv and trelv >= Tsv; otherwise 0}
  yrv = ylv
  Era = (Emaxra - Eminra) * yra + Eminra
  Erv = (Emaxrv - Eminrv) * yrv + Eminrv
  Ela = (Emaxla - Eminla) * yla + Eminla
  Elv = (Emaxlv - Eminlv) * ylv + Eminlv
  d(Faod)/dt = (Paodc - Faod * Raod - Psap) / Laod
  d(Faop)/dt = (Paopc - Faop * Raop * 16.6667 - Paodc) / Laop * 0.06
  Fcorao = (Pcoraoc - Pcoreac) / Rcorao
  Fcorcap = (Pcorcapc - Pcorsvc) / Rcorcap
  Fcorea = (Pcoreac - Pcorlac) / Rcorea
  Fcorev = (Pcorevc - Prac) / Rcorev
  Fcorla = (Pcorlac - Pcorsac) / Rcorla
  Fcorlv = (Pcorlvc - Pcorevc) / Rcorlv
  Fcorsa = (Pcorsac - Pcorcapc) / Rcorsa
  Fcorsv = (Pcorsvc - Pcorlvc) / Rcorsv
  Fcrb = (Paodc - Pvcc) / Rcrb
  Fla = {(Plac - Plvc) / Rla if Plac > Plvc; otherwise 0}
  Flv = {(Plvc - Paopc) / Rav if Plvc > Paopc; otherwise 0}
  Fpa = (Ppac - Ppcc) / Rpa
  d(Fpad)/dt = (Ppadc - Ppac - Fpad * Rpad) / Lpad
  d(Fpap)/dt = (Ppapc - Ppadc - Fpap * Rpap * 16.6667) / Lpa * 0.06
  Fpc = (Ppcc - Ppvc) / Rpc
  Fps = (Ppac - Ppvc) / Rps
  Fpv = (Ppvc - Plac) / Rpv
  Fra = {(Prac - Prvc) / Rra if Prac > Prvc; otherwise 0}
  Frv = {(Prvc - Ppapc) / Rpuv if Prvc > Ppapc; otherwise 0}
  Fsa = (Psa - Psc) / Rsa
  Fsap = (Psap - Psa) / Rsap
  Fsc = (Psc - Psv) / Rsc
  Fsv = (Psv - Pvcc) / Rsv
  Fvc = (Pvcc - Prac) / Rvc
  d(MAP)/dt = (Psa - MAP) / COtau
  P_QRSwave = {5 if t > beattime and t < beattime + 0.02; 10 if t > beattime + PRint and t < beattime + PRint + 0.02; otherwise 0}
  Paod = Paodc - Pbs
  Paodc = (Rtaod * Rcrb * Faop - Rtaod * Rcrb * Faod * 0.06 + Vaod * Rcrb / Caod * 0.06 - Rcrb * Px2 / (exp(Vaod / Vx8) - 1) * 0.06 + Pvcc * Rtaod * 0.06) / (Rcrb + Rtaod) * 16.6667
  Paop = Paopc - Pplc
  d(Paopc)/dt = (Flv - d(Vaop)/dt - Faop * 16.6667 - Fcorao) * (1 / Ccorao + Px2 / 1 * exp(Vcorao / Vx1) / (exp(Vcorao / Vx1) - 1)^2)
  Pcorao = Paop
  Pcoraoc = Paopc
  Pcorcap = Vcorcap / Ccorcap - Px1 * 1 / (exp(Vcorcap / Vx1) - 1)
  Pcorcapc = Pcorcap + Pcorisfc
  Pcorea = Vcorea / Ccorea - Px1 * 1 / (exp(Vcorea / Vx1) - 1)
  Pcoreac = Pcorea + Ppcdc
  Pcorev = Vcorev / Ccorev - Px2 * 1 / (exp(Vcorev / Vx8) - 1)
  Pcorevc = Pcorev + Ppcdc
  Pcorisfc = abs((Plvc - Ppcdc) / 2)
  Pcorla = Vcorla / Ccorla - Px1 * 1 / (exp(Vcorla / Vx1) - 1)
  Pcorlac = Pcorla + Pcorisfc
  Pcorlv = Vcorlv / Ccorlv - Px1 * 1 / (exp(Vcorlv / Vx1) - 1)
  Pcorlvc = Pcorlv + Ppcdc
  Pcorsa = Vcorsa / Ccorsa - Px1 * 1 / (exp(Vcorsa / Vx1) - 1)
  Pcorsac = Pcorsa + Pcorisfc
  Pcorsv = Vcorsv / Ccorsv - Px1 * 1 / (exp(Vcorsv / Vx1) - 1)
  Pcorsvc = Pcorsv + Ppcdc
  Pla = (Vla - Vlar) * Ela - Px2 * 1 / (exp(Vla / Vx8) - 1)
  Plac = Pla + Ppcdc
  Plv = (Vlv - Vlvr) * Elv - Px2 * 1 / (exp(Vlv / Vx8) - 1)
  Plvc = Plv + Ppcdc
  Ppa = Vpa / Cpa - Px2 * 1 / (exp(Vpa / Vx8) - 1)
  Ppac = Ppa + Pplc
  Ppad = Ppadc - Pplc
  Ppadc = d(Vpad)/dt * Rtpad + Pplc + Vpad / Ctpad - Px2 * 1 / (exp(Vpad / Vx8) - 1)
  Ppap = Ppapc - Pplc
  Ppapc1 = (Rpuv * Vpap / Ctpap - Rpuv * Px2 * 1 / (exp(Vpap / Vx8) - 1) + Prvc * Rtpap - Rpuv * Rtpap * Fpap * 16.6667 + Pplc * Rpuv) / (Rtpap + Rpuv)
  Ppapc2 = Vpap / Ctpap + Pplc - Rtpap * Fpap * 16.6667 - Px2 * 1 / (exp(Vpap / Vx8) - 1)
  Ppapc = {Ppapc1 if Prvc > Ppapc1; otherwise Ppapc2}
  Ppc = Vpc / Cpc - Px2 * 1 / (exp(Vpc / Vx8) - 1)
  Ppcc = Ppc + Pplc
  Ppcd = K_pcd * exp((Vpcd - Vpcd_o) / phi_pcd) - Px2 * 1 / (exp(Vpcd / Vx75) - 1)
  Ppcdc = Ppcd + Pplc
  Ppl = Pplc - Pbs
  Ppv = Vpv / Cpv - Px2 * 1 / (exp(Vpv / Vx8) - 1)
  Ppvc = Ppv + Pplc
  Pra = (Vra - Vrar) * Era - Px2 * 1 / (exp(Vra / Vx8) - 1)
  Prac = Pra + Ppcdc
  Prv = (Vrv - Vrvr) * Erv - Px2 * 1 / (exp(Vrv / Vx8) - 1)
  Prvc = Prv + Ppcdc
  Psa_a = Kc * log10((Vsa - Vsa_o) / Do + 1)
  Psa = F_vaso * Psa_a + (1 - F_vaso) * Psa_p
  Psa_p = Kp1 * exp(tau_p * (Vsa - Vsa_o)) + Kp2 * (Vsa - Vsa_o)^2
  Psap = Vsap / Csap - Px2 * 1 / (exp(Vsap / Vx8) - 1)
  Psc = Vsc / Csc - Px2 * 1 / (exp(Vsc / Vx8) - 1)
  Psv = Kv * log10(Vmax_sv / Vsv - 0.99) * (-1)
  PulArtVol = Vpap + Vpad + Vpa
  PulVenVol = Vpv
  Pvc = {D2 + K2 * exp(Vo / Vmin_vc) + K1 * (Vvc - Vo) / 1 - Px2 / (exp(Vvc / Vx8) - 1) if Vvc > Vo; otherwise D2 + K2 * exp(Vvc / Vmin_vc) - Px2 / (exp(Vvc / Vx8) - 1)}
  Pvcc = Pvc + Pplc
  Rsa = Rsao + Kr * exp(4 * F_vaso) + Kr * (Vsa_max / Vsa)^2
  Rvc = KR * (Vmax_vc / Vvc)^2 + Ro
  SV = COutput / HR * 60
  SysArtVol = Vaop + Vaod + Vsa + Vsap
  SysVenVol = Vsv + Vvc
  VBcirc = Vtot - perifl
  d(Vaod)/dt = (Faop - Faod * 0.06 - Fcrb * 0.06) * 16.6667
  d(Vaop)/dt = (Paopc - Vaop / Caop + Px2 * 1 / (exp(Vaop / Vx8) - 1)) / Rtaop
  d(Vcorao)/dt = Flv - d(Vaop)/dt - Faop * 16.6667 - Fcorao
  d(Vcorcap)/dt = Fcorsa - Fcorcap
  Vcorcirc = Vcorao + Vcorea + Vcorla + Vcorsa + Vcorcap + Vcorsv + Vcorlv + Vcorev
  d(Vcorea)/dt = Fcorao - Fcorea
  d(Vcorev)/dt = Fcorlv - Fcorev
  d(Vcorla)/dt = Fcorea - Fcorla
  d(Vcorlv)/dt = Fcorsv - Fcorlv
  d(Vcorsa)/dt = Fcorla - Fcorsa
  d(Vcorsv)/dt = Fcorcap - Fcorsv
  d(Vla)/dt = Fpv - Fla
  Vlar = (1 - yla) * (Vlard - Vlars) + Vlars
  d(Vlv)/dt = Fla - Flv
  Vlvr = (1 - ylv) * (Vlvrd - Vlvrs) + Vlvrs
  d(Vpa)/dt = Fpad - Fps - Fpa
  d(Vpad)/dt = (Fpap - Fpad * 0.06) * 16.6667
  d(Vpap)/dt = Frv - Fpap * 16.6667
  d(Vpc)/dt = Fpa - Fpc
  Vpcd = Vrv + Vra + Vlv + Vla + perifl + Vmyo + Vcorcirc
  d(Vpv)/dt = Fpc + Fps - Fpv
  d(Vra)/dt = Fvc - Fra + Fcorev
  Vrar = (1 - yra) * (Vrard - Vrars) + Vrars
  d(Vrv)/dt = Fra - Frv
  Vrvr = (1 - yrv) * (Vrvrd - Vrvrs) + Vrvrs
  d(Vsa)/dt = Fsap - Fsa
  d(Vsap)/dt = Faod - Fsap
  d(Vsc)/dt = Fsa - Fsc
  d(Vsv)/dt = Fsc - Fsv
  Vtot = Vra + Vrv + Vpap + Vpad + Vpa + Vpc + Vpv + Vla + Vlv + Vaop + Vaod + Vsa + Vsap + Vsc + Vsv + Vvc + perifl + Vcorcirc
  d(Vvc)/dt = Fsv + Fcrb - Fvc